Organism: Homo sapiens

Regulation collected from pathway and interaction resources:
1. MAP2K1 (Dual specificity mitogen-activated protein kinase kinase 1) acts on [this gene product] [HPRD, PhosphoPoint; PMID 12522145]
2. E2F4 (Transcription factor E2F4) regulates transcription of [this gene product] [HTRIdb; PMID 17531812]
3. Binding partners, no direction known: ACTB [HPRD, SPIKE; PMID 12522145, 16189514]; BCOR [HPRD, SPIKE; PMID 12522145, 16713569]; CPNE1 [HPRD, SPIKE; PMID 12522145, 16189514]; MYCBP [HPRD, SPIKE; PMID 12522145, 16189514]; PDCD6 [HPRD, SPIKE; PMID 12522145, 16189514]

Intercellular roles and location: intracellular

Target: CPNE4
Identifier: Q96A23
Protein name: Copine-4